TKT: innate immunity interactions
Curated in InnateDB. Organism: Homo sapiens.

- ISG15 interacts with TKT (physical association). affinity chromatography technology, PMID 16009940; unspecified method, epithelial cell, cervical cancer cell line, PMID 16009940
- SQSTM1 physically interacts with TKT (physical interaction). pull down, epithelial cell, kidney cell line, PMID 14702098
- Ubiquitination reaction involving TKT and UBB (ubiquitination reaction). ubiquitinase assay, T cell, T-lymphocyte cell line, PMID 24816145